# Davoceticept (USAN/INN)
KEGG drug D12463

Properties:
* Formula: C3448H5372N912O1058S28
* Exact mass: 77378.6772
* Mol weight: 77426.8429
* Type: Peptide
* Sequence: VIHVTKEVKE VATLSCGYNV SVEELEQTRI YWQKDKKMVL TMMSGDLNIW PEYKNRTIFD ITNNLSIMIL GLRPSDEGTY ECVVLKYEKG AFKREHLAEV TLSVKADGSG GGGSEPKSSD KTHTCPPCPA PEAEGAPSVF LFPPKPKDTL MISRTPEVTC VVVDVSHEDP EVKFNWYVDG VEVHNAKTKP REEQYNSTYR VVSVLTVLHQ DWLNGKEYKC KVSNKALPAP IEKTISKAKG QPREPQVYTL PPSRDELTKN QVSLTCLVKG FYPSDIAVEW ESNGQPENNY KTTPPVLDSD GSFFLYSKLT VDKSRWQQGN VFSCSVMHEA LHNHYTQKSL SLSPG (Disulfide bridge: 16-82, 125-125', 128-128', 160-220, 266-324, 16'-82', 160'-220', 266'-324')

Efficacy:
* Antineoplastic, Immunostimulant

Targets:
* CD80

Pathways of the targets:
* Cell adhesion molecules (hsa04514)
* Toll-like receptor signaling pathway (hsa04620)

Classification:
* Target-based classification of drugs > Cell surface molecules and ligands > Other cell surface molecules > CD molecules > CD80

Cross-references:
* CAS: 2307144-64-3
